EC 1.14.11.59: 2,4-dihydroxy-1,4-benzoxazin-3-one-glucoside dioxygenase

Reaction catalysed:
- DIBOA beta-D-glucoside + 2-oxoglutarate + O2 = TRIBOA beta-D-glucoside + succinate + CO2
Other names: DIBOA-Glc dioxygenase
Comments:
- The enzyme is involved in the biosynthesis of protective and allelophatic benzoxazinoids in some plants, most commonly from the family of Poacea (grasses).
- Formerly EC 1.14.20.2.
Class: Oxidoreductases (EC 1.-.-.-) > Acting on paired donors, with incorporation or reduction of molecular oxygen. The oxygen incorporated need not be derived from O2 (EC 1.14.-.-) > With 2-oxoglutarate as one donor, and incorporation of one atom each of oxygen into both donors (EC 1.14.11.-)
Rhea reactions: DIBOA beta-D-glucoside + 2-oxoglutarate + O2 = TRIBOA beta-D-glucoside + succinate + CO2 (RHEA:32115)
Cofactors recorded on its proteins: L-ascorbate (1), Fe(2+) (1)

Swiss-Prot proteins (1 in 1 organisms):
- Zea mays (Maize): BX6 (Q84TC2)
